Reaction: citrate + L-glutamine = beta-citryl-L-glutamine + H2O
Mass and charge balanced.
Compounds:
- citrate (MNXM1107752; chebi:16947), C6H5O7, charge -3, SMILES O=C([O-])CC(O)(CC(=O)[O-])C(=O)[O-]
- L-glutamine (MNXM37; chebi:58359), C5H10N2O3, charge 0, SMILES NC(=O)CC[C@H]([NH3+])C(=O)[O-]
- beta-citryl-L-glutamine (MNXM819482; metacycM:CPD-22333), C11H13N2O9, charge -3, SMILES NC(=O)CC[C@H](NC(=O)C(O)(CC(=O)[O-])CC(=O)[O-])C(=O)[O-]
- H2O (WATER; mnx:WATER), H2O, charge 0, SMILES [H]O[H]

The same reaction in each source database:
- MetaCyc: beta-citryl-L-glutamine + H2O => L-glutamine + citrate

Names: N-formylglutamate deformylase
EC numbers: 3.5.1.68 (N-formylglutamate deformylase)
Source identifiers: MetaCyc RXN-20718
MetaNetX MNXR165041
